Organism: Homo sapiens

Steps (the source gives no order):

(1) Complex assembly
Inputs: TAp63a (tetramer)
Location: nucleus
Where:
  TAp63a (tetramer) = complex of 4 TAp63a (TP63)

(2) Complex assembly
Inputs: dNp63a (tetramer) {form 2}
Location: nucleus
Where:
  dNp63a (tetramer) {form 2} = complex of 4 dNp63a (TP63)

Members (1): TP63

Pathway: p63 transcription factor network
NCI-Nature Pathway Interaction Database p63pathway